(E)-gamma-bisabolene synthase
EC 4.2.3.59
Class: Lyases > Carbon-oxygen lyases > Acting on phosphates
Systematic name: (2E,6E)-farnesyl-diphosphate diphosphate-lyase [(E)-gamma-bisabolene-forming]

Reaction:
* (2E,6E)-farnesyl diphosphate = (E)-gamma-bisabolene + diphosphate

Reactions in KEGG:
* trans,trans-Farnesyl diphosphate <=> (E)-gamma-Bisabolene + Diphosphate (R09619)

Substrates:
* (2E,6E)-farnesyl diphosphate

Products:
* (E)-gamma-bisabolene; diphosphate

Pathways:
* Sesquiterpenoid and triterpenoid biosynthesis (map00909)

Orthologs:
* (E)-gamma-bisabolene synthase (TPS3, K15796)

History:
* EC 4.2.3.59 created 2011

References:
* Huber DP et al. Characterization of four terpene synthase cDNAs from methyl jasmonate-induced Douglas-fir, Pseudotsuga menziesii. Phytochemistry 66:1427-39 (2005) PMID:15921711
